Network: EDA-EDAR signaling pathway
KEGG network element N01797, Homo sapiens
Type: 

[Definition]
EDA -> (EDAR+EDARADD+TRAF6) -> (MAP3K7+TAB2)

[Steps]
(1) EDA activates (EDAR+EDARADD+TRAF6).
(2) (EDAR+EDARADD+TRAF6) activates (MAP3K7+TAB2).

[Genes]
  EDA; ectodysplasin A (GeneID 1896)
  EDAR; ectodysplasin A receptor (GeneID 10913)
  EDARADD; EDAR associated via death domain (GeneID 128178)
  TRAF6; TNF receptor associated factor 6 (GeneID 7189)
  MAP3K7; mitogen-activated protein kinase kinase kinase 7 (GeneID 6885)
  TAB2; TGF-beta activated kinase 1 (MAP3K7) binding protein 2 (GeneID 23118)

[References]
  Yang R et al. Ectodysplasin A (EDA) Signaling: From Skin Appendage to Multiple Diseases.
  Lefebvre S and Mikkola ML. Ectodysplasin research--where to next?
